GM1 (cpd12640) in ModelSEED biochemistry

formula C56H95N3O31R, charge -1, mass 1306.0; SMILES *C(=O)N[C@@H](CO[C@@H]1O[C@H](CO)[C@@H](O[C@@H]2O[C@H](CO)[C@H](O[C@@H]3O[C@H](CO)[C@H](O)[C@H](O[C@@H]4O[C@H](CO)[C@H](O)[C@H](O)[C@H]4O)[C@H]3NC(C)=O)[C@H](O[C@]3(C(=O)[O-])C[C@H](O)[C@@H](NC(C)=O)[C@H]([C@H](O)[C@H](O)CO)O3)[C@H]2O)[C@H](O)[C@H]1O)[C@H](O)/C=C/CCCCCCCCCCCCC

Synonyms: D-Galactosyl-1,3-beta-N-acetyl-D-galactosaminyl-(N- acetylneuraminyl)-D-galactosyl-D-glucosyl-N-acylsphingosine; D-Galactosyl-1,3-beta-N-acetyl-D-galactosaminyl-(N-acetylneuraminyl)-D-galactosyl-D-glucosyl-N-acylsphingosine; D-Galactosyl-N-acetyl-D-galactosaminyl-(N-acetylneuraminyl)-D- galactosyl-D-glucosylceramide; D-Galactosyl-N-acetyl-D-galactosaminyl-(N-acetylneuraminyl)-D-galactosyl-D-glucosylceramide; GM1a; Gal-beta1->3GalNAc-beta1->4(Neu5Ac-alpha2->3)Gal-beta1->4Glc-beta1- >1'Cer; Gal-beta1->3GalNAc-beta1->4(Neu5Ac-alpha2->3)Gal-beta1->4Glc-beta1->1'Cer; beta-D-Gal-(1->3)-beta-D-GalNAc-(1->4)-[alpha-Neu5Ac-(2->3)]-beta-D-Gal-(1->4)-beta-D-Glc-(1<->1')-Cer(1-)

KEGG C04911, G00110, G01438; ChEBI 77709

Formed in:
- UDP-galactose + GM2 <=> UDP + H+ + GM1 (rxn06749, EC 2.4.1.62)
- CMP-N-acetylneuraminate + CPD-19631 <=> CMP + H+ + GM1 (rxn06757, EC 2.4.99.9)
- GM2 + UDP-D-galactopyranose <=> UDP + H+ + GM1 (rxn49092)
- H2O + GD1b <=> Neu5Ac + GM1 (rxn52546)
Consumed in:
- H2O + GM1 <=> Galactose + GM2 (rxn06751, EC 3.2.1.23)
- CMP-N-acetylneuraminate + GM1 <=> CMP + H+ + GD1a (rxn06758, EC 2.4.99.2, 2.4.99.4)
- CMP-N-acetylneuraminate + GM1 <=> CMP + H+ + GD1b (rxn06759, EC 2.4.99.8)
- Neu5Ac + GM1 <=> H2O + GD1a (rxn06760, EC 3.2.1.18)
- H2O + GM1 <=> Galactose + GM2 (rxn11612, EC 3.2.1.23)
- H2O + GM1 <=> beta D-Galactose + GM2 (rxn15483, EC 3.2.1.23)
- H2O + GM1 <=> alpha-D-Galactose + GM2 (rxn15484, EC 3.2.1.23)
- GM1 + N-Acetyl-alpha-neuraminate <=> H2O + GD1a (rxn15487, EC 3.2.1.18)
- GM1 + N-Acetyl-beta-neuraminate <=> H2O + GD1a (rxn15488, EC 3.2.1.18)
- GDP-L-fucose + GM1 <=> GDP + Fucosyl-GM1 (rxn39546)
- GM1 + GDP-beta-L-fucose <=> GDP + H+ + gangliosideFuc-GM1 (d18:1(4E)) (rxn51480)
- H2O + GM1 <=> Neu5Ac + CPD-19631 (rxn52547)